# tRNA(Met)
KEGG compound C01647

Reactions
* ATP + L-Methionine + tRNA(Met) <=> AMP + Diphosphate + L-Methionyl-tRNA (R03659, EC 6.1.1.10)
* ATP + L-Selenomethionine + tRNA(Met) <=> AMP + Diphosphate + Selenomethionyl-tRNA(Met) (R04773, EC 6.1.1.10)

Comment
* Generic compound in reaction hierarchy

Cross-references
* PubChem: 4796
* ChEBI: 29173
